Ganglioside GT3(d20:1(4E))
==========================

SwissLipids class SLM:000758621.
Synonyms: N-acetyl-alpha-neuraminosyl-(2->8)-N-acetyl-alpha-neuraminosyl-(2->8)-N-acetyl-alpha-neuraminosyl-(2->3)-beta-D-galactosyl-(1->4)-beta-D-glucosyl-(1<->1')-ceramide(d20:1(4E))(3-)
Parent class: Ganglioside GT3
Formula: C66H108N4O37R
SMILES: O([C@@H]1[C@H]([C@H](O[C@@H]2[C@H](O[C@@H](OC[C@@H]([C@@H](/C=C/CCCCCCCCCCCCCCC)O)NC(=O)*)[C@@H]([C@H]2O)O)CO)O[C@@H]([C@@H]1O)CO)O)[C@]3(O[C@]([C@@H]([C@H](C3)O)NC(C)=O)([C@@H]([C@H](O[C@]4(O[C@]([C@@H]([C@H](C4)O)NC(C)=O)([C@@H]([C@@H](CO)O[C@]5(O[C@]([C@@H]([C@H](C5)O)NC(C)=O)([C@@H]([C@@H](CO)O)O)[H])C(=O)[O-])O)[H])C(=O)[O-])CO)O)[H])C([O-])=O
ChEBI: CHEBI:141757
Lipid structures in the class: 85